EC 3.7.1.18: 6-oxocamphor hydrolase

Reaction catalysed:
- bornane-2,6-dione + H2O = [(1S)-4-hydroxy-2,2,3-trimethylcyclopent-3-enyl]acetate + H(+)
Comments:
- Isolated from Rhodococcus sp.
- The bornane ring system is cleaved by a retro-Claisen reaction to give the enol of alpha-campholonate.
- When separate from the enzyme the enol is tautomerised to the keto form as a 6:1 mixture of [(1S,3R)-2,2,3-trimethyl-4-oxocyclopentyl]acetate and [(1S,3S)-2,2,3-trimethyl-4-oxocyclopentyl]acetate.
Class: Hydrolases (EC 3.-.-.-) > Acting on carbon-carbon bonds (EC 3.7.-.-) > In ketonic substances (EC 3.7.1.-)
Rhea reactions: bornane-2,6-dione + H2O = [(1S)-4-hydroxy-2,2,3-trimethylcyclopent-3-enyl]acetate + H(+) (RHEA:33415)

Swiss-Prot proteins (1 in 1 organisms):
- Rhodococcus sp: camK (Q93TU6)
